Pathway figure: Mechanisms of continued AR signalling in CRPC , , ,
Paper: Enzalutamide: targeting the androgen signalling pathway in metastatic castration‐resistant prostate cancer. Jack Schalken, et al. BJU Int. 2016 Feb;117(2):215-225. PMC4744713, F3

Caption: Potential mechanisms of continued AR signalling in CRPC , , , . T, testosterone.
